Organism: Aquarana catesbeiana (American bullfrog) (Rana catesbeiana)

Sub-pathway: L-arginine and fumarate from (N(omega)-L-arginino)succinate
Step 1 of 1: Argininosuccinate lyase, gene ASL, UniProt P51464, EC 4.3.2.1
  2-(N(omega)-L-arginino)succinate = fumarate + L-arginine [RHEA:24020]

Sub-pathway: L-citrulline from L-ornithine and carbamoyl phosphate
Step 1 of 1: Ornithine carbamoyltransferase, mitochondrial, UniProt P31326, EC 2.1.3.3
  carbamoyl phosphate + L-ornithine = L-citrulline + phosphate + H(+) [RHEA:19513]
  Location: Mitochondrion matrix
  Function: OTC is necessary for the tadpoles transition from an ammonotelic, aquatic larva to a ureotelic, terrestrial adult.

Sub-pathway: L-ornithine and urea from L-arginine
Step 1 of 1: Arginase, hepatic, UniProt P49900, EC 3.5.3.1
  L-arginine + H2O = urea + L-ornithine [RHEA:20569]
  Cofactors: Mn(2+)
  Location: Cytoplasm, cytosol
  Function: Catalyzes the final step of the urea cycle by hydrolyzing L-arginine into urea, a nitrogenous waste product, and L-ornithine, a precursor to proline and polyamines; the urea cycle occurs primarily in the liver and, to a lesser extent, in the kidneys.
  Evidence for the pathway: by similarity

Pathway: urea cycle (nitrogen metabolism) in Aquarana catesbeiana (American bullfrog) (Rana catesbeiana).
